Organism: Pseudomonas aeruginosa PAO1
Location: Unknown
General function: nucleotide metabolic process, purine nucleotide metabolic process
Specific function: hydrolase activity, hydrolyzing N-glycosyl compounds, purine nucleosidase activity

Gene Ontology
Function: hydrolase activity, hydrolyzing N-glycosyl compounds; purine nucleosidase activity
Process: nucleotide metabolic process; purine nucleotide metabolic process

Protein: purine nucleosidase Nuh nucleoside hydrolase (nuh, PA0143)